A pathway in Homo sapiens.

Steps of the pathway:
- Glucose leads to INS
- INS inhibits [Proteolysis]
- INS inhibits [Ketogenesis]
- INS leads to [Glycolysis]
- INS inhibits [Lipolysis]
- INS leads to Bile salts

Also drawn, without a connecting line: Methionine; Tyrosine; valine; Citrulline; Histidine; Pyruvate; Ornithine; Lysine; Malate; Phenylalanine; Lactate; Glycerol; B-OH-butyrate; Isoleucine; GCA; GCDCA; TCDCA; Hippuric acid; Hypoxanthine

Gene products (1): INS

Small molecules: Glycerol (HMDB0000131), Isoleucine (HMDB0000172), Methionine (HMDB0000696), GCA (HMDB0000138), Glucose (HMDB0000122), Ornithine (HMDB0000214), Lactate (HMDB0000190), Arginine (HMDB0000517), Hypoxanthine (HMDB0000157), Histidine (HMDB0000177), B-OH-butyrate (HMDB0000011), GCDCA (HMDB0000637), Pyruvate (HMDB0000243), TCDCA (HMDB0000951), Malate (HMDB0000156), Tyrosine (HMDB0000158), Phenylalanine (HMDB0000159), Citrulline (HMDB0000904), Lysine (HMDB0000182), Hippuric acid (HMDB0000714), valine (HMDB0000883)

Pathway name: Glucose homeostasis
Organism: Homo sapiens. WikiPathways WP661.
Classified as: glucose homeostasis pathway

An organism-level overview of Glucose homeostasis. At this moment the focus is on metabolites that can be measured in the plasma, but it would be nice to show the interaction between the different organs (Adipose tissue, Liver, Intestine, Muscle) as well as the involvement of hormones other than insulin

Linked pathways: Glycolysis; Lipolysis; Ketogenesis; Proteolysis
Diagram labels: Insulin
References:
- Shaham O et al. (2008) Metabolic profiling of the human response to a glucose challenge reveals distinct axes of insulin sensitivity. Mol Syst Biol. PMID 18682704